Relations of Homo sapiens MTMR6 in Recon X, through Pathway Commons
The pairs below are inferred automatically from reactions and complexes. Any citations are for those, not for the pair itself.

MTMR6 catalyses a step that follows the step catalysed by FLAD1 [PMID 14977409, 16643857, 17049878, 17466261].
MTMR6 catalyses a step that precedes the step catalysed by DEGS1 [PMID 9188692, 14977409, 17466261]; ENPP1 [PMID 1315502, 14977409, 17466261]; PRODH2 [PMID 10192398, 14977409, 17466261].
MTMR6 controls transport of the chemical FAD [PMID 14977409, 17466261].